Galactose metabolism in Chloroflexus aurantiacus (strain ATCC 29364 / DSM 637 / Y-400-fl)

Class: Carbohydrate metabolism

Member: Galactokinase, gene galK (Chy400_4000), UniProt B9LFE4, EC 2.7.1.6
  alpha-D-galactose + ATP = alpha-D-galactose 1-phosphate + ADP + H(+) [RHEA:13553]
  Location: Cytoplasm
  Evidence for the pathway: by sequence model
